Apof, apolipoprotein F (Mus musculus)

Lipid-related gene in the LIPID MAPS Proteome Database (LMP003821). Gene ID 103161. UniProt Q91V80.

Synonyms: AI255964
Alternate names: apolipoprotein F; LVIF; apo-F; leukemia virus-inactivating factor
Map Location: 10 D3 10 76.5 cM
Function: Minor apolipoprotein that associates with LDL. Inhibits cholesteryl ester transfer protein (CETP) activity and appears to be an important regulator of cholesterol transport. Also associates to a lesser degree with VLDL, Apo-AI and Apo-AII (By similarity). {ECO:0000250}.
Subcellular Location: Secreted {ECO:0000250}.
Tissue Specificity: Liver. {ECO:0000269 PubMed:11836406}.
GO process: cholesterol efflux (IGI); cholesterol metabolic process (IMP); triglyceride metabolic process (IMP)
GO component: high-density lipoprotein particle (IEA); low-density lipoprotein particle (IEA)
Domains: Apolipoprotein F